# Fosfomycin sodium (JP19)
KEGG drug D02188
Also called: Fosmicin S (TN)

Properties
* Formula: C3H5O4P. 2Na
* Exact mass: 181.9721
* Mol weight: 182.02

Efficacy
* Antibacterial, Cell wall biosynthesis inhibitor

Targets
* UDP-N-acetylglucosamine 1-carboxyvinyltransferase

Pathways of the targets
* Peptidoglycan biosynthesis (ko00550)

Classification
* Anatomical Therapeutic Chemical (ATC) classification > J ANTIINFECTIVES FOR SYSTEMIC USE > J01 ANTIBACTERIALS FOR SYSTEMIC USE > J01X OTHER ANTIBACTERIALS > J01XX Other antibacterials > J01XX01 Fosfomycin
* Anatomical Therapeutic Chemical (ATC) classification > S SENSORY ORGANS > S02 OTOLOGICALS > S02A ANTIINFECTIVES > S02AA Antiinfectives > S02AA17 Fosfomycin
* USP drug classification > Antibacterials > Antibacterials, Other > Fosfomycin
* Therapeutic category of drugs in Japan > 1  Agents affecting nervous system and sensory organs > 13  Agents affecting sensory organs > 132  Otic and nasal agents > 1325  Otolaryngologic antibiotics
* Therapeutic category of drugs in Japan > 6  Agents against pathologic organisms and parasites > 61  Antibiotics > 613  Acting mainly on gram-positive and gram-negative bacteria > 6135  Fosfomycins
* Antimicrobials > Antibacterials > Cell wall biosynthesis inhibitor, other > Other peptidoglycan biosynthesis inhibitor
* Drugs listed in the Japanese Pharmacopoeia > Chemicals

Comment
* Therapeutic category: 1325 6135
* ATC code: J01XX01 S02AA17
* Chemical structure group: DG00633
* Product (DG00633): D00925<US> D02187<JP> D02188<JP/US>

Cross-references
* CAS: 26016-99-9
* PubChem: 7849248
* ChEBI: 201404
* LigandBox: D02188
* J-GLOBAL: J17.130A
